Organism: Rattus norvegicus
Source: CORUM 5.0

Subunits:
1. Gabra5
2. Gabrb3
3. Gabrg2

Complex: GABA-A receptor (Gabra5, Gabrb3, Gabrg2)